MNXR162176: Phospholipase D (18:0/14:0) (phosphatidylcholine)

Reaction: 1-octadecanoyl-2-tetradecanoyl-sn-glycerol-3-phosphate (MNXM1093544) + choline (MNXM90) = Phosphatidylcholine(18:0/14:0) (MNXM1093748) + H2O (WATER)
Not balanced or not checked.
Compounds:
- 1-octadecanoyl-2-tetradecanoyl-sn-glycerol-3-phosphate (MNXM1093544; biggM:pa180140)
- choline (MNXM90; chebi:15354), C5H14NO, charge 1, SMILES C[N+](C)(C)CCO
- Phosphatidylcholine(18:0/14:0) (MNXM1093748; biggM:pc180140)
- H2O (WATER; mnx:WATER), H2O, charge 0, SMILES [H]O[H]

The same reaction in each source database:
- BiGG PLDPC_STC_MYRS_c (Phospholipase D (18:0/14:0) (phosphatidylcholine)): Choline C5H14NO + H+ + 1-octadecanoyl-2-tetradecanoyl-sn-glycerol-3-phosphate = H2O H2O + Phosphatidylcholine(18:0/14:0)
